Reaction: Myoglobin <=> Globin + Heme
KEGG reaction R04977

[Equation]
Myoglobin <=> Globin + Heme

[Compounds]
Heme (C00032, C34H32FeN4O4)
Myoglobin (C05782)
Globin (C06258)

[Pathways]
Porphyrin metabolism (map00860)
